Proposed and extrapolated mechanisms linking trained immunity to colorectal cancer
From Chronic Inflammation to Cancer: The Role of Trained Immunity in IBD-Associated Colorectal Carcinogenesis. Ferenc Sipos, et al. Med Sci (Basel). 2026 Jun;14(2). PMC13205092, F2

Proposed and extrapolated mechanisms linking trained immunity to colorectal cancer. (A) Through continuous exposure to pathogen-associated molecular patterns (PAMPs), damage-associated molecular patterns (DAMPs), and cytokines, chronic intestinal inflammation in inflammatory bowel disease (IBD) and persistent microbial and dietary stimuli in non-IBD individuals induce trained immunity. These signals activate pattern recognition receptors (PRRs) on innate immune cells, resulting in a long-lasting epigenetic and metabolic reprogramming that is characterized by an increase in H3K4me3 and H3K27ac histone modifications, enhanced glycolysis and glutaminolysis, and the accumulation of metabolites such as fumarate. (B) Trained macrophages, such as tumor-associated macrophages (TAMs), produce an increased amount of pro-inflammatory cytokines (e.g., IL-1β, IL-6, TNF-α) and chemokines (e.g., CXCL9, CXCL10), which contribute to a microenvironment that promotes tumor growth. Ultimately, these mediators elicit DNA damage through reactive oxygen and nitrogen species (ROS/RNS), activate oncogenic pathways such as STAT3 and NF-κB, and stimulate epithelial proliferation, resulting in genomic instability and the progression of colorectal cancer (CRC). Simultaneously, the continuous generation of hyperresponsive myeloid cells that further influence the TME is sustained by central trained immunity at the level of hematopoietic stem and progenitor cells in the bone marrow. In addition, trained immunity induces immunosuppressive mechanisms, such as the recruitment of myeloid-derived suppressor cells. (C) In the clinical setting, trained immunity-associated epigenetic and metabolic signatures may function as biomarkers for the risk and progression of cancer. Therapeutic strategies that target trained immunity include microbiome-based interventions, epigenetic regulators, and modulation of cellular metabolism (e.g., glycolysis and glutamine metabolism inhibitors). In contrast, the induction of trained immunity under controlled conditions may improve antitumor responses. The interactions shown in this figure represent a combination of evidence-supported mechanisms, proposed pathways, and speculative or hypothesis-generating concepts. While some processes are supported by experimental data, others are inferred from related fields, including inflammation biology and tumor microenvironment studies, and should be interpreted with caution. Figure was partly created with https://biorender.com/ (accessed on 20 March 2026)

Text mining of the figure suggests these Homo sapiens genes: NECTIN1, NR1I2, ATP6AP2, FAM20C, CXCL10, CXCL11, CXCL12, CXCL13, CXCL14, CXCL9, PF4, CXCL1, CXCL2, CXCL3, CXCL5, CXCL6, CXCL8, PPBP, IL6, IL1A, IL1B, PFKFB3
